By integrative genomic analysis, DPP4 emerged as potential therapeutic target in PCa
Integrative genomic analysis identifies DPP4 inhibition as a modulator of FGF17 and PDGFRA downregulation and PI3K/Akt pathway suppression leading to apoptosis. Kiran Kumar Chitluri, et al. Front Pharmacol. 2025;16(NA). PMC12321844, F0

By integrative genomic analysis, DPP4 emerged as potential therapeutic target in PCa. Inhibiting DPP4 downregulates PDGFRA and FGF17 and induced cellular apoptosis, cell cycle arrest and hinders cell migration by disrupting the PI3K/Akt pathway

Possible Homo sapiens genes, matched automatically to the figure's text: MCC, DPP4, DMD, KIT, COL4A2, FGF17, PDGFRA
